Pathway figure: Clinical, phenotypic and genetic landscape of case reports with genetically proven inherited disorders of vitamin B12 metabolism: A meta-analysis
Paper: Clinical, phenotypic and genetic landscape of case reports with genetically proven inherited disorders of vitamin B12 metabolism: A meta-analysis. Arnaud Wiedemann, et al. Cell Rep Med. 2022 Jul 19;3(7):100670. PMC9381384, F1
Text mining of the figure suggests these Homo sapiens genes: LRP2, LMBRD1, ABCD4, MMACHC, MMADHC, MTR, MMAA, CBLB, MMUT

Caption: The four clusters are defined according to the function and metabolic consequences of genes involved in inherited disorders of vitamin B12 metabolismThe cluster “B12 bioavailability” includes gene defects involved in B12 absorption, blood transport, and cellular uptake, with an expected abnormal level of blood vitamin B12 and/or transport proteins and a combined increase of homocysteine and methylmalonic acid. Note that gene defects in lysosome export may also produce vitamin B12 deficit through impaired vitamin B12 absorption. The “cytoplasmic transport” cluster includes gene defects of cytoplasmic transport with an expected normal blood level of vitamin B12 and/or transport proteins and a combined increase of homocysteine and methylmalonic acid. The “remethylation” cluster includes gene defects of the remethylation pathway of homocysteine with an expected normal blood level of vitamin B12 and/or transport proteins and methylmalonic acid and an increased level of homocysteine. The “mitochondrion” cluster of the B12 mitochondrion pathway includes gene defects involved in the mitochondrion processing of B12 and conversion of L-methylmalonyl-CoA to succinyl-CoA. The complementation groups corresponding to vitamin B12 metabolism defects are indicated in blue font (icons made by flaticon, flaticon.com; CC-BY-3.0).
